Causal activity model. Organism: Mus musculus.

1. activity of Large1 [mutant phenotype: PMID 32453729]
   occurs in: brainstem [PMID 32453729]
   is causally upstream of or within sensory perception of sound [mutant phenotype: PMID 32453729]
2. activity of Pomgnt1 [mutant phenotype: PMID 32453729]
   occurs in: brainstem [PMID 32453729]
   is causally upstream of or within sensory perception of sound [mutant phenotype: PMID 32453729]
3. activity of Large1 [mutant phenotype: PMID 32453729]
   occurs in: vestibulocochlear nerve cochlear component [PMID 32453729]
   is causally upstream of or within myelination [mutant phenotype: PMID 32453729]
4. activity of Pomgnt1 [mutant phenotype: PMID 32453729]
   occurs in: vestibulocochlear nerve cochlear component [PMID 32453729]
   is causally upstream of or within myelination [mutant phenotype: PMID 32453729]
5. activity of Large1 [mutant phenotype: PMID 32453729]
   occurs in: inner ear [PMID 32453729]
   is causally upstream of or within step 6 (glycoprotein biosynthetic process) [mutant phenotype: PMID 32453729]
6. glycoprotein biosynthetic process
7. activity of Pomgnt1 [mutant phenotype: PMID 32453729]
   occurs in: inner ear [PMID 32453729]
   is causally upstream of or within step 8 (glycoprotein biosynthetic process) [mutant phenotype: PMID 32453729]
8. glycoprotein biosynthetic process
9. activity of Large1 [mutant phenotype: PMID 32453729]
   occurs in: inner ear [PMID 32453729]
   is causally upstream of or within gene expression [mutant phenotype: PMID 32453729]
10. activity of Pomgnt1 [mutant phenotype: PMID 32453729]
   occurs in: inner ear [PMID 32453729]
   is causally upstream of or within gene expression [mutant phenotype: PMID 32453729]

Gene products: Large1, Pomgnt1

Model: Large1, Pomgnt1 mouse PMID:32453729